Icosenoic acid (cpd16341) in ModelSEED biochemistry

formula C20H37O2, charge -1, mass 309.0; SMILES CCCCCCCC/C=C\CCCCCCCCCC(=O)[O-]; InChIKey BITHHVVYSMSWAG-KTKRTIGZSA-M

Synonyms: (11Z)-eicos-11-enoate; (11Z)-Eicosenoic acid; (11Z)-Icosenoic acid; (11Z)-eicosenoate; (11Z)-icos-11-enoate; (11Z)-icosenoate; (11Z)-icosenoic acid; (Z)-Icosa-11-enoic acid

KEGG C16526; MetaCyc CPD-12189; ChEBI 32426

Formed in:
- H2O + Icosenoyl-CoA => CoA + H+ + Icosenoic acid (rxn11721, EC 3.1.2.-)
- H2O + NADP + eicosanal <=> NADPH + 4 H+ + Icosenoic acid (rxn36414, EC 1.2.1.5)
- H2O + NAD + eicosanal <=> NADH + 4 H+ + Icosenoic acid (rxn36415, EC 1.2.1.5)
- H2O + N-(11Z-eicosenoyl)-sphing-4-enine <=> Sphingoid + Icosenoic acid (rxn52065)
- H2O + N-(11Z-eicosenoyl)-sphinganine <=> Sphinganine + Icosenoic acid (rxn52066)
- H2O + N-(11Z-eicosenoyl)-(4R)-hydroxysphinganine <=> Phytosphingosine + Icosenoic acid (rxn52067)
- H2O + 1-(11Z-eicosenoyl)-glycerol => H+ + Glycerol + Icosenoic acid (rxn54402)
- H2O + (11Z)-eicosenamide => NH3 + Icosenoic acid (rxn55401)
Consumed in:
- Icosenoic acid => Oleate (rxn21502)
- H2O + Icosenoic acid <=> 2 H+ + lesquerolate (rxn21506)
- NADPH + Icosenoic acid => H2O + NADP + 6 H+ + Abietal (rxn36416, EC 1.2.1.5)
- NADH + Icosenoic acid => H2O + NAD + 6 H+ + Abietal (rxn36417, EC 1.2.1.5)
- NADPH + Icosenoic acid => H2O + NADP + 6 H+ + levopimaradienal (rxn36418, EC 1.2.1.5)
- NADH + Icosenoic acid => H2O + NAD + 6 H+ + levopimaradienal (rxn36419, EC 1.2.1.5)
- NADPH + Icosenoic acid => H2O + NADP + 6 H+ + neoabietadienal (rxn36420, EC 1.2.1.5)
- NADH + Icosenoic acid => H2O + NAD + 6 H+ + neoabietadienal (rxn36421, EC 1.2.1.5)
- NADPH + Icosenoic acid => H2O + NADP + 6 H+ + Palustradienal (rxn36422, EC 1.2.1.5)
- NADH + Icosenoic acid => H2O + NAD + 6 H+ + Palustradienal (rxn36423, EC 1.2.1.5)
- NADPH + Icosenoic acid => H2O + NADP + 8 H+ + dehydroabietadienal (rxn36424, EC 1.2.1.5)
- NADH + Icosenoic acid => H2O + NAD + 8 H+ + dehydroabietadienal (rxn36425, EC 1.2.1.5)
- NADPH + Icosenoic acid => H2O + NADP + 6 H+ + Isopimaradienal (rxn36426, EC 1.2.1.5)
- NADH + Icosenoic acid => H2O + NAD + 6 H+ + Isopimaradienal (rxn36427, EC 1.2.1.5)